aspartate biosynthesis

Organism: Mus musculus
Source: MouseCyc (gene list; steps from MetaCyc)

Reactions in order:
1. pyruvate + hydrogen carbonate + ATP => H+ + oxaloacetate + ADP + phosphate (EC 6.4.1.1; PYRUVATE-CARBOXYLASE-RXN)
2. oxaloacetate + L-glutamate <=> L-aspartate + 2-oxoglutarate (EC 2.6.1.1; ASPAMINOTRANS-RXN)

Genes (2): Pcx, Got2

Identifier: ASPBIO-PWY
Synonyms: aspartate biosynthesis II
Pathway class: L-aspartate Biosynthesis
Linked pathways: L-aspartate -> L-homoserine biosynthesis; pyruvate -> glycolysis
Evidence in the reference record: computational
References: PMID 11082192, 14745783
